Pigh (MGI:MGI:99463)
Organism: Mus musculus
Type: Gene Ontology causal activity model

Annotated activities:
- Pigh has no recorded molecular function [no data found: GO_REF:0000015]
Other statements:
- Pigh (part of glycosylphosphatidylinositol-N-acetylglucosaminyltransferase (GPI-GnT) complex) [sequence orthology: GO_REF:0000008]